Pathway figure: Computational workflow and data integration for HLA expression, typing, and neoepitope prediction in the CCMA(A) WGS and RNA-Seq data from 287 cell lines were processed for GSVA and Class I HLA typing
Paper: Resource: A compendium of HLA types and expression in pediatric cancer models. Yiwen Guan, et al. iScience. 2025 Nov 21;28(11). PMC12651366, F1

Caption: Computational workflow and data integration for HLA expression, typing, and neoepitope prediction in the CCMA(A) WGS and RNA-Seq data from 287 cell lines were processed for GSVA and Class I HLA typing. HLA pathway activity scores were compared to primary tumors (OpenPedCan). The cell line-specific somatic mutations and HLA types were processed to predict potentially effective neoepitopes (Figure created with BioRender.com).(B) Decision-making process for selecting the optimal HLA types. The final HLA types were determined hierarchically by each criterion based on data availability. HLA types inferred from Optitype were denoted by the dash-line box. See also Table S1
